superpathway of pyrimidine deoxyribonucleotides de novo biosynthesis (PWY0-166)

Organism: Pseudomonas aeruginosa PAO1
Source: PAMDB

Proteins:
Thymidylate kinase (tmk, PA2962); Deoxyuridine 5'-triphosphate nucleotidohydrolase (dut, PA5321); Thymidylate synthase (thyA, PA0342); probable deoxycytidine triphosphate deaminase dCTP deaminase (PA3480)

Metabolites:
Hydrogen ion; ADP; ATP; Water; Ammonium; phosphate; diphosphate; dUMP; dTMP; dCDP; dUDP; UDP; CDP; dTDP; dUTP; UTP; dCTP; CTP; dTTP